Quillaic acid <=> Quillaic acid 3-O-beta-D-glucuronide
KEGG reaction R13151

Equation:
Quillaic acid <=> Quillaic acid 3-O-beta-D-glucuronide

Compounds:
* Quillaic acid (C08972, C30H46O5)
* Quillaic acid 3-O-beta-D-glucuronide (C22652, C36H54O11)

Substrate-product pairs:
* Quillaic acid / Quillaic acid 3-O-beta-D-glucuronide (RC00049)

Pathways:
* Biosynthesis of various plant secondary metabolites (map00999)
* Metabolic pathways (map01100)
* Biosynthesis of secondary metabolites (map01110)

Modules:
* QS-7 biosynthesis, 2,3-epoxysqualene => QS-7 (M00971)

Orthologs:
* quillaic acid 3-O-glucuronosyltransferase (CSLM, K26483)

Comment:
* glucuronosyltransferase
* unclear reaction

References:
* Reed J et al. Elucidation of the pathway for biosynthesis of saponin adjuvants from the soapbark tree. Science 379:1252-1264 (2023) PMID:36952412
